Organism: Papio hamadryas ursinus (Chacma baboon)

Member: Cytochrome P450 11B1, mitochondrial, gene CYP11B1, UniProt Q29527, EC 1.14.15.4
  a steroid + 2 reduced [adrenodoxin] + O2 + 2 H(+) => an 11beta-hydroxysteroid + 2 oxidized [adrenodoxin] + H2O [RHEA:15629]
  11-deoxycortisol + 2 reduced [adrenodoxin] + O2 + 2 H(+) => cortisol + 2 oxidized [adrenodoxin] + H2O [RHEA:46100]
  21-hydroxyprogesterone + 2 reduced [adrenodoxin] + O2 + 2 H(+) => corticosterone + 2 oxidized [adrenodoxin] + H2O [RHEA:46104]
  21-hydroxyprogesterone + 2 reduced [adrenodoxin] + O2 + 2 H(+) => 18-hydroxy-11-deoxycorticosterone + 2 oxidized [adrenodoxin] + H2O [RHEA:76151]
  21-hydroxyprogesterone + 2 reduced [adrenodoxin] + O2 + 2 H(+) => 19-hydroxy-11-deoxycorticosterone + 2 oxidized [adrenodoxin] + H2O [RHEA:76155]
  cortisol + 2 reduced [adrenodoxin] + O2 + 2 H(+) => 18-hydroxycortisol + 2 oxidized [adrenodoxin] + H2O [RHEA:76019]
  11-deoxycortisol + 2 reduced [adrenodoxin] + O2 + 2 H(+) => 18-hydroxy-11-deoxycortisol + 2 oxidized [adrenodoxin] + H2O [RHEA:76163]
  androst-4-ene-3,17-dione + 2 reduced [adrenodoxin] + O2 + 2 H(+) => 11beta-hydroxyandrost-4-ene-3,17-dione + 2 oxidized [adrenodoxin] + H2O [RHEA:84071]
  testosterone + 2 reduced [adrenodoxin] + O2 + 2 H(+) => 11beta,17beta-dihydroxyandrost-4-ene-3-one + 2 oxidized [adrenodoxin] + H2O [RHEA:86455]
  Cofactors: heme
  Location: Mitochondrion inner membrane; Peripheral membrane protein
  Evidence for the pathway: by similarity
Member: Steroid 17-alpha-hydroxylase/17,20 lyase, gene CYP17A1, UniProt Q9GLD2, EC 1.14.14.19, 1.14.14.32
  a C21-steroid + reduced [NADPH--hemoprotein reductase] + O2 => a 17alpha-hydroxy-C21-steroid + oxidized [NADPH--hemoprotein reductase] + H2O + H(+) [RHEA:65760]
  progesterone + reduced [NADPH--hemoprotein reductase] + O2 => 17alpha-hydroxyprogesterone + oxidized [NADPH--hemoprotein reductase] + H2O + H(+) [RHEA:46308]
  pregnenolone + reduced [NADPH--hemoprotein reductase] + O2 => 17alpha-hydroxypregnenolone + oxidized [NADPH--hemoprotein reductase] + H2O + H(+) [RHEA:50236]
  17alpha-hydroxypregnenolone + reduced [NADPH--hemoprotein reductase] + O2 => 3beta-hydroxyandrost-5-en-17-one + acetate + oxidized [NADPH--hemoprotein reductase] + H2O + 2 H(+) [RHEA:50244]
  Cofactors: heme
  Regulation: Regulated predominantly by intracellular cAMP levels. The 17,20-lyase activity is stimulated by cytochrome b5, which acts as an allosteric effector increasing the Vmax of the lyase activity.
  Location: Endoplasmic reticulum membrane. Microsome membrane
  Evidence for the pathway: by similarity

Pathway: glucocorticoid biosynthesis (steroid biosynthesis) in Papio hamadryas ursinus (Chacma baboon).
